ALDH2 (Homo sapiens): relations recorded in HumanCyc
These relations were computed from reaction records, so a cited paper may support only one of the underlying steps.

ALDH2 catalyses a step that follows the step catalysed by ALKBH1 [PMID 10631996]; ALKBH3 [PMID 10631996]; ALKBH4 [PMID 10631996]; ALKBH5 [PMID 10631996]; ALKBH7 [PMID 10631996]; DERA [PMID 10631996].